Compound: Osajin
KEGG compound C10511

Properties:
  Formula: C25H24O5
  Exact mass: 404.1624
  Mol weight: 404.45

Classification:
  Lipids > PK  Polyketides > PK12 Flavonoids > PK1205 Isoflavonoids

Cross-references:
  CAS: 482-53-1
  PubChem: 12694
  LIPIDMAPS: LMPK12050201
  KNApSAcK: C00002555
  NIKKAJI: J13.174A
